MNXR115566: reaction in the MetaNetX namespace

Reaction: H(+) (MNXM1) [side 1] + ADP (MNXM40333) [side 1] + a reduced cytochrome cL (MNXM726780) [side 1] + phosphate (MNXM9) [side 1] = ATP (MNXM3) [side 1] + a reduced cytochrome cL (MNXM726780) [side 2] + H2O (WATER) [side 1]
Mass and charge balanced. Transport between compartments.
EC numbers: 7.2.2.k

The same reaction in each source database:
- MetaCyc 3.6.3.34-RXN: a siderophore-bound Fe(III) [outside] + H2O [inside] + ATP [inside] => a siderophore-bound Fe(III) [inside] + phosphate [inside] + ADP [inside] + H+ [inside]
- ModelSEED rxn41239: H2O [inside] + ATP [inside] + Cytochromes-CL-Red [outside] = ADP [inside] + Phosphate [inside] + H+ [inside] + Cytochromes-CL-Red [inside]
